Reaction catalysed:
- Hydrolysis of the 2-sulfate groups of the 2-O-sulfo-D-glucuronate residues of chondroitin sulfate, heparin and heparitin sulfate
Cofactors recorded on its proteins: Ca(2+) (8)

Swiss-Prot proteins (8 in 8 organisms):
- Bos taurus (Bovine): ARSK (Q148F3)
- Canis lupus familiaris (Dog) (Canis familiaris): ARSK (Q32KH0)
- Danio rerio (Zebrafish) (Brachydanio rerio): arsk (Q08CJ7)
- Gallus gallus (Chicken): ARSK (Q5ZK90)
- Homo sapiens (Human): ARSK (Q6UWY0)
- Mus musculus (Mouse): Arsk (Q9D2L1)
- Rattus norvegicus (Rat): Arsk (Q32KJ2)
- Xenopus laevis (African clawed frog): arsk (Q0IHJ2)

This is EC 3.1.6.18, glucuronate-2-sulfatase.
Other names: chondro-2-sulfatase
Class: Hydrolases (EC 3.-.-.-) > Acting on ester bonds (EC 3.1.-.-) > Sulfuric ester hydrolases (EC 3.1.6.-)
Comments:
- Does not act on iduronate 2-sulfate residues (cf. EC 3.1.6.13).
